adnp2a (ZFIN:ZDB-GENE-040914-55)
Organism: Danio rerio
Type: Gene Ontology causal activity model

Annotated activities:
- adnp2a acts causally upstream of or within erythrocyte maturation [PMID 23071114]